A human gene variant entry

Variations
mutations; OmimVar: 102577

Networks
DNA replication (nt06509)

Diseases
Morimoto-Ryu-Malicdan neuromuscular syndrome (H02840)

The variant described above: RFC4 mutation
KEGG variant 5984v1, Homo sapiens
Type: Loss of function
Gene: RFC4  replication factor C subunit 4

References
Morimoto M et al. Expanding the genetic and phenotypic landscape of replication factor C complex-related disorders: RFC4 deficiency is linked to a multisystemic disorder. Am J Hum Genet 111:1970-1993 (2024) doi:10.1016/j.ajhg.2024.07.008
